EC 3.4.23.49: omptin (BRENDA) (part 2 of 4)
Reaction: Has a virtual requirement for Arg in the P1 position and a slightly less stringent preference for this residue in the P1' position, which can also contain Lys, Gly or Val.

Substrates and products (continued):
- Gelatin + H2O -> ?; Salmonella enterica subsp. enterica serovar Typhimurium, Salmonella enterica subsp. enterica serovar Typhimurium SGSC1412, Salmonella enterica subsp. enterica serovar Typhimurium ATCC 700720 [Korhonen 2015]
- GLLRKGGEKIGEKLKKIGQKIKNFFQKLVPQPEQ + H2O -> ? (synthetic alpha-antimicrobial peptide CRAMP); Citrobacter rodentium ICC168 [Le Sage 2009]
- H-NS + H2O -> ? (ompT cleaves preferentially at a C-terminal site, cleaves H-NS primarily between residues at positions 88-89 of the protein); Escherichia coli [Goldberg 1997]
- human adrenocorticotropic hormone + H2O -> ? (proteolytic cleavage by mutant D97L at Ser24, release of the hormone); Escherichia coli [Okuno 2004]
- human antiprotease alpha2-antiplasmin + H2O -> ? (inactivation of the substrate by proteolytic cleavage); Yersinia pestis [Kukkonen 2004]
- human calcitonin precursor + H2O -> ? (proteolytic cleavage by mutant D97H at an N-terminal Cys); Escherichia coli [Okuno 2004]
- human circulating complement proteins + H2O -> ? (activation of the substrate by proteolytic cleavage); Yersinia pestis [Kukkonen 2004]
- human creatin kinase + H2O -> ? (proteolytic cleavage site DIYK*KLRDK); Escherichia coli K-12 [McCarter 2004]
- human proenzyme plasminogen + H2O -> ? (activation of the substrate by proteolytic cleavage); Yersinia pestis [Kukkonen 2004]
- human single-chain urokinase + H2O -> ? (product: cleavage at the peptide bond Lys158-Ile159, the site cleaved also by the physiological activator human plasmin); Escherichia coli, Salmonella enterica, Salmonella enterica 14028R [Jaervinen 2013]
- human single-chain urokinase + H2O -> ? (product: cleavage at the peptide bond Lys158-Ile159, the site cleaved also by the physiological activator human plasmin. Enzyme addtionally displays activity of EC 3.4.23.48); Yersinia pestis [Jaervinen 2013]
- human tissue factor pathway inhibitor + H2O -> ? (it is hypothesized that TFPI evolved sensitivity to proteolytic inactivation by bacterial omptins to potentiate procoagulant responses to bacterial infection which may contribute to the hemostatic imbalance in disseminated intravascular coagulation and other coagulopathies accompanying severe sepsis); Escherichia coli, Salmonella enterica [Yun 2009]
- IAA-Arg-Arg-p-nitroanilide + H2O -> ?; Escherichia coli [Kramer 2000]
- Inclusion bodies from E. coli solubilized by denaturation + H2O -> ?; Escherichia coli [White 1995]
- L-Ala-L-Arg-L-Arg-L-Ala + H2O -> L-Ala-L-Arg + L-Arg-L-Ala (model peptide substrate); Escherichia coli [Baaden 2004]
- LL-37 + H2O -> ? (human antimicrobial peptide of the cathelicidin family, cleavage occurs at dibasic sites); Escherichia coli, Escherichia coli EHEC O157:H7, Escherichia coli EPEC / E2348/69 [Thomassin 2012]
- LL37 + H2O -> ? (a human antimicrobial peptide of the cathelicidin family, wild-type LL37 sequence has 2 dibasic sites that can be cleaved by OmpT); Escherichia coli [Wood 2017]
- Mastoparan + H2O -> ? (cleavage at Lys11-Lys12); Escherichia coli [Sugimura 1988]
- Mastoparan + H2O -> ? (proteolytic cleavage site ALAK*KIL); Escherichia coli K-12 [McCarter 2004]
- murine cathelicidin-related antimicrobial peptide + H2O -> ? (CRAMP, rapid, almost complete degradation); Citrobacter rodentium, Citrobacter rodentium ATCC 51459, Citrobacter rodentium DBS 100 [Brannon 2015b]
- N-acetyl-Ala-Arg-Arg-Ala-methylamide + H2O -> ? (fluctuations of outer-membrane protease OmpT in complex with its substrate Ala-Arg-Arg-Ala (ARRA) on microsecond timescale analyzed, effect of key point mutations at the active site studied); Escherichia coli [Neri 2008]
- o-aminobenzoyl-Ala-Arg-Arg-Ala-3-nitrotyrosine-NH2 + H2O -> ?; Escherichia coli [Kramer 2000]
- OmpT proteolytic site of the GFP + H2O -> ? (the construction of two GFP variants with modified putative OmpT proteolytic sites by site directed mutagenesis is described. Such modified genes upon arabinose induction exhibit varied degrees of GFP fluorescence. While the mutation of K79G/R80A close to the fluorophore results in dramatic loss of fluorescence activity, the modification of K214A/R215A results in four fold enhanced fluorescence of GFP K214A/R215); Escherichia coli [Salunkhe 2010]
- PAI-1 + H2O -> ? (a serpin); Erwinia pyrifoliae [Haiko 2011]
- Parathyroid hormone + H2O -> ? (proteolytic cleavage sites EWLR*KKLQD and WLRK*KLQDV); Escherichia coli K-12 [McCarter 2004]
- Parathyroid hormone13-34 + H2O -> ? (human, cleaved at both Arg25-Lys26 and Lys26-Lys27); Escherichia coli [Sugimura 1988]
- plasminogen + H2O -> ? (poor substrate; product: no formation of plasmin light chain); Erwinia pyrifoliae [Haiko 2011]
- plasminogen + H2O -> heavy and light chain of plasmin + ? (cleavage at an Arg-Val bond); Escherichia coli [Mangel 1994]
- plasminogen + H2O -> plasmin + ? (activation, but PgtE does not catalyze formation of stable plasmin activity because it cleaves also the B chain of plasmin); Salmonella enterica subsp. enterica serovar Typhimurium, Salmonella enterica subsp. enterica serovar Typhimurium SGSC1412, Salmonella enterica subsp. enterica serovar Typhimurium ATCC 700720 [Korhonen 2015]
- Protein expressed from a fusion gene + H2O -> ? (the fusion gene is constructed by ligating the genetic information for the C-terminal 60 amino acids of E. coli hemolysin to the ces gene for a cholesterol esterase/lipase from a Pseudomonas species, OmpT protease preferentially recognizes potential cleavage sites within the linker sequence); Escherichia coli [Hanke 1992]
- rabbit creatine kinase + H2O -> ? (proteolytic cleavage sites DLYK*KLRDK and RGER*RAVEK); Escherichia coli K-12 [McCarter 2004]
- Rabbit muscle creatine kinase + H2O -> ?; Escherichia coli [White 1995]
- Recombinant human gamma-interferon + H2O -> ? (cleavage between basic amino acids); Escherichia coli [Mangel 1994]
- RLELYKRHHG + H2O -> RLELYK + RHHG; Escherichia coli [Okuno 2002b]
- RLRLYKRHHG + H2O -> RLRLYK + RHHG; Escherichia coli [Okuno 2002b]
- RRELRLYRRHHG + H2O -> ?; Escherichia coli [Dekker 2001]
- RRLELYKRHHG + H2O -> ?; Escherichia coli [Dekker 2001]
- RSANP + H2O -> ANP + ? (atrial natriuretic peptide); Escherichia coli [Okuno 2002b]
- RSANPR + H2O -> ANP + ? (atrial natriuretic peptide); Escherichia coli [Okuno 2002b]
- T7 RNA polymerase + H2O -> ?; Escherichia coli [Grodberg 1988]
- T7 RNA polymerase + H2O -> ? (cleavage at Lys-Arg173, Lys-Lys180, and Arg-Lys392); Escherichia coli [Mangel 1994]
- T7 RNA polymerase + H2O -> ? (proteolytic cleavage sites QLNK*RVGHV, HVYK*KAFMQ, and DRAR*KSRRI); Escherichia coli K-12 [McCarter 2004]
- TAFI + H2O -> TAFIa + ? (cleaves at the C-terminal region of TAFI); Salmonella enterica subsp. enterica serovar Typhimurium [Korhonen 2015]
- tissue factor pathway inhibitor + H2O -> ?; Salmonella enterica subsp. enterica serovar Typhimurium, Salmonella enterica subsp. enterica serovar Typhimurium SGSC1412, Salmonella enterica subsp. enterica serovar Typhimurium ATCC 700720 [Korhonen 2015]
- Tryptophan synthase + H2O -> ? (beta-subunit of E. coli enzyme, the wild-type beta-subunit is apparently very stable, the missense mutant beta(B8), carrying an amino acid switch from Gly to Arg at the residue 281, undergoes specific proteolytic cleavage, cleavage products of 30000 MW from the N-terminus and 13000 MW from the C-terminus are observed, cleavage is specific for the peptide bond Arg281-Met282); Escherichia coli [Zhao 1993]
- WCARVGKGRGR-NH2 + H2O -> WCA + RVGKGRGR-NH2 (proteolytic cleavage of the peptide at the site A-R); Escherichia coli [Varadarajan 2005]
- WEEGGRRIGRGGK + H2O -> ? (used as a control substrate for determination of the activity of OmpT protease); Escherichia coli [Hwang 2007]
- WEEGGRRIGRGGK-NH2 + H2O -> WEEGGR + RIGRGGK-NH2 (proteolytic cleavage of the peptide at the site R-R, no activity of mutant S223R, preferred substrate of wild-type OmpT); Escherichia coli [Varadarajan 2005]
- WLAAKKGAG + H2O -> ? (differences in substrate specificity between OmpP and OmpT proteases determined); Escherichia coli [Hwang 2007]
- WLAAKKGAG + H2O -> ? (differences in substrate specificity between OmpT and OmpP proteases determined); Escherichia coli [Hwang 2007]
- WLAARRGAG + H2O -> ? (differences in substrate specificity between OmpP and OmpT proteases determined); Escherichia coli [Hwang 2007]
- WLAARRGAG + H2O -> ? (differences in substrate specificity between OmpT and OmpP proteases determined); Escherichia coli [Hwang 2007]
- WLAARRGRG + H2O -> ? (differences in substrate specificity between OmpP and OmpT proteases determined); Escherichia coli [Hwang 2007]
- WLAARRGRG + H2O -> ? (differences in substrate specificity between OmpT and OmpP proteases determined); Escherichia coli [Hwang 2007]
- WLAASRGAG + H2O -> ? (differences in substrate specificity between OmpP and OmpT proteases determined); Escherichia coli [Hwang 2007]
- WLAASRGAG + H2O -> ? (differences in substrate specificity between OmpT and OmpP proteases determined); Escherichia coli [Hwang 2007]
- WLARRRGAG + H2O -> ? (different cleavage sites between OmpP and OmpT protease determined); Escherichia coli [Hwang 2007]
- WLARRRGAG + H2O -> ? (different cleavage sites between OmpT and OmpP protease determined); Escherichia coli [Hwang 2007]
- WLATRRGAG + H2O -> ? (differences in substrate specificity between OmpP and OmpT proteases determined); Escherichia coli [Hwang 2007]
- WLATRRGAG + H2O -> ? (differences in substrate specificity between OmpT and OmpP proteases determined); Escherichia coli [Hwang 2007]
- WLRARRGAG + H2O -> ? (differences in substrate specificity between OmpP and OmpT proteases determined); Escherichia coli [Hwang 2007]
- WLRARRGAG + H2O -> ? (differences in substrate specificity between OmpT and OmpP proteases determined); Escherichia coli [Hwang 2007]
- WLSARRGAG + H2O -> ? (differences in substrate specificity between OmpP and OmpT proteases determined); Escherichia coli [Hwang 2007]
- WLSARRGAG + H2O -> ? (differences in substrate specificity between OmpT and OmpP proteases determined); Escherichia coli [Hwang 2007]
- WLSERRGAG + H2O -> ? (differences in substrate specificity between OmpP and OmpT proteases determined); Escherichia coli [Hwang 2007]
- WLSERRGAG + H2O -> ? (differences in substrate specificity between OmpT and OmpP proteases determined); Escherichia coli [Hwang 2007]
- ZF-RNase-3 + H2O -> ? (when ZF-RNase-3 is added to Escherichia coli cultures, it is cleaved at a specific Arg-Arg peptide bond, thus engendering two peptide fragments. The larger fragment (residues 31-124), produced by proteolysis and reduction of a disulfide, is recognized as the actual bactericidal agent); Escherichia coli DH5[alpha], Escherichia coli DH5-alpha [Zanfardino 2010]

Metals and ions:
- metal ion docking studies, Mg2+ has better interaction with enzyme PgtE compared to Zn2+ and Cu2+ ions; Salmonella enterica subsp. enterica serovar Typhi [Samykannu 2018]
- Mg2+; Citrobacter rodentium ICC168 [Le Sage 2009]

Activators (+):
- 1,10-phenanthroline (enhances activity); Escherichia coli [Sugimura 1988]
- EDTA (enhances activity); Escherichia coli [Sugimura 1988]
- Escherichia coli lipopolysaccharide (LPS, required for omptin activity); Citrobacter rodentium [Brannon 2015a]
- lipopolysaccharide (OmpT protein active only in the presence of); Escherichia coli [Hwang 2007]
- lipopolysaccharide (displays enzymatic activity in vitro only in presence); Escherichia coli [Vandeputte-Rutten 2001]
- lipopolysaccharide (i.e. LPS, rough, dependent on, interacts with the beta-barrel in the outer membrane, function and mechanism overview, smooth LPS sterically inhibits the enzyme via its O-side chain); Escherichia coli, Yersinia pestis, Salmonella enterica, Shigella flexneri, Erwinia pyrifoliae [Kukkonen 2004]
- lipopolysaccharide (purified OmpP protease active only in the presence of, similar to OmpT protein homologue); Escherichia coli [Hwang 2007]
- lipopolysaccharides (e.g. LPS K12, required for activity, lipid-protein interactions, complex activity analysis on model membranes and human mononuclear cells, overview); Escherichia coli [Brandenburg 2005]
- lipopolysaccharides (required for activity, protein-lipid interactions, overview); Escherichia coli [Baaden 2004]
- Phospholipids (lipid-protein interactions); Escherichia coli [Brandenburg 2005]
- tosyl-L-Lys chloromethyl ketone (increases activity); Escherichia coli [Sugimura 1988]
- Urea (optimal concentration: 4-5 M, inclusion bodies from Escherichia coli as substrate); Escherichia coli [White 1995]

Inhibitors (-):
- molecular docking study with protease inhibitors, overview. No interaction with lopinavir and tipranavir; Salmonella enterica subsp. enterica serovar Typhi [Samykannu 2018]
- not: EDTA, phenylmethylsulfonyl fluoride; Escherichia coli [White 1995]
- 2-aminobenzoyl-A-(L)R-(D)R-A-3-[(2,4-dinitrophenyl)amino]-L-alanyl-Gly; Escherichia coli [Dekker 2001]
- Al3+ (1 mM, 47% residual activity); Phanerodontia chrysosporium [da Silva 2017]
- amprenavir; Salmonella enterica subsp. enterica serovar Typhi [Samykannu 2018]
- Aprotinin (ability of EHEC EDL933 cells to cleave the FRET substrate in the presence of increasing concentrations of aprotinin, about 90% inhibition at 0.2 mM. Docking model of the aprotinin-omptin complex. Lys15 of aprotinin interacts with Glu27 and Asp208 (OmpT numbering), which are the two negatively charged residues that form the S1 specificity pocket of omptin); Escherichia coli [Brannon 2015a]
- Aprotinin (classical protease inhibitors are ineffective against CroP activity, but the serine protease inhibitor aprotinin displays inhibitory potency in the micromolar range. Aprotinin acts as a competitive inhibitor of CroP activity and interferes with the cleavage of the murine cathelicidin-related antimicrobial peptide. Structural model of the aprotinin-omptin complex in which Lys15 of aprotinin forms salt bridges with conserved negatively charged residues of the omptin active site, molecular docking, overview. Aprotinin inhibits CRAMP proteolytic degradation by CroP. Docking model of the aprotinin-omptin complex. Lys15 of aprotinin interacts with Glu27 and Asp208 (OmpT numbering), which are the two negatively charged residues that form the S1 specificity pocket of omptins); Citrobacter rodentium [Brannon 2015a]
- Aprotinin (inhibits CroP in a competitive manner); Citrobacter rodentium [Brannon 2015b]
- Aprotinin (inhibits OmpT in a competitive manner); Escherichia coli [Brannon 2015b]
- arginine; Escherichia coli [Mangel 1994]
- atazanavir sulfate; Salmonella enterica subsp. enterica serovar Typhi [Samykannu 2018]
- benzamidine; Escherichia coli [Mangel 1994, White 1995]
- calf thymus histone H2B (growth inhibitory activity against bacterial gene expressing Escherichia coli with calculated 50% growth inhibitory concentrations of 3.8 microM. Histone H2B penetrates the cell membrane of JCM5491 OmpT+ cells); Escherichia coli [Tagai 2011]
- calf thymus histone H3 (growth inhibitory activity against bacterial gene expressing Escherichia coli with calculated 50% growth inhibitory concentrations of 10 microM. Histones H3 and H4 remain on the cell surface and subsequently disrupt the cell membrane structure with bleb formation in a manner similar to general antimicrobial peptides); Escherichia coli [Tagai 2011]
- calf thymus histone H4 (growth inhibitory activity against bacterial gene expressing Escherichia coli with calculated 50% growth inhibitory concentrations of 12.7 microM. Histones H3 and H4 remain on the cell surface and subsequently disrupt the cell membrane structure with bleb formation in a manner similar to general antimicrobial peptides); Escherichia coli [Tagai 2011]
- Co2+; Escherichia coli [Sugimura 1988]
- Cu2+; Escherichia coli [Sugimura 1988, Mangel 1994]
- Cu2+ (1 mM, 77% residual activity); Phanerodontia chrysosporium [da Silva 2017]
- Cu2+ (CuCl2); Escherichia coli [White 1995]
- Cu2+ (enzyme binding study); Salmonella enterica subsp. enterica serovar Typhi [Samykannu 2018]
- CuCl2 (significant inhibition at 1 mM); Escherichia coli DH5[alpha] [Zanfardino 2010]
- darunavir; Salmonella enterica subsp. enterica serovar Typhi [Samykannu 2018]
- diisopropyl fluorophosphates; Salmonella enterica subsp. enterica serovar Typhi [Samykannu 2018]
- diisopropylfluorophosphate; Escherichia coli [Sugimura 1988, Mangel 1994]
- diisopropylfluorophosphate (significant inhibition only at high concentrations); Escherichia coli [Kramer 2000, Kramer 2001]
- Fe2+; Escherichia coli [Sugimura 1988, Mangel 1994]
- fosamprenavir; Salmonella enterica subsp. enterica serovar Typhi [Samykannu 2018]
- guanidine hydrochloride (50 mM, 40% residual activity); Phanerodontia chrysosporium [da Silva 2017]
- indinavir; Salmonella enterica subsp. enterica serovar Typhi [Samykannu 2018]
- lipopolysaccharide (i.e. LPS, rough, dependent on, interacts with the beta-barrel in the outer membrane, function and mechanism overview, smooth LPS sterically inhibits the enzyme via its O-side chain); Erwinia pyrifoliae, Escherichia coli, Salmonella enterica, Shigella flexneri, Yersinia pestis [Kukkonen 2004]
- Mg2+ (enzyme binding study); Salmonella enterica subsp. enterica serovar Typhi [Samykannu 2018]
- NaCl (optimal activity in absence of NaCl, 80% inhibition by 0.15 M NaCl); Escherichia coli [Mangel 1994]
- nelfinavir; Salmonella enterica subsp. enterica serovar Typhi [Samykannu 2018]
- pepstatin; Salmonella enterica subsp. enterica serovar Typhi [Samykannu 2018]
- pepstatin A (5 mM, complete loss of activity); Phanerodontia chrysosporium [da Silva 2017]
- phenylmethylsulfonyl fluoride; Escherichia coli, Salmonella enterica subsp. enterica serovar Typhi [Dekker 2001, Kramer 2001, Samykannu 2018]
- phenylmethylsulfonyl fluoride (poor inhibitor, only at high concentrations); Escherichia coli [Kramer 2000]
- ritonavir; Salmonella enterica subsp. enterica serovar Typhi [Samykannu 2018]
- saquinavir; Salmonella enterica subsp. enterica serovar Typhi [Samykannu 2018]
- SDS (0.02%, complete loss of activity); Phanerodontia chrysosporium [da Silva 2017]
- tosyl-L-phenylalanine chloromethyl ketone; Escherichia coli [Sugimura 1988]
- Tween 20 (up to 1%, 80% residual activity); Phanerodontia chrysosporium [da Silva 2017]
- Urea (50 mM, 72% residual activity); Phanerodontia chrysosporium [da Silva 2017]
- Zn; Escherichia coli [Salunkhe 2010]
- Zn2+; Escherichia coli [Sugimura 1988]
- Zn2+ (ZnCl2); Escherichia coli [White 1995]
- Zn2+ (enzyme binding study); Salmonella enterica subsp. enterica serovar Typhi [Samykannu 2018]
- Zn2+ (uncompetitive, pH-dependent; ZnCl2); Escherichia coli [Mangel 1994]
- ZnCl2 (significant inhibition at 1 mM); Escherichia coli DH5[alpha] [Zanfardino 2010]

Ki:
- 0.019 mM for 2-aminobenzoyl-A-(L)R-(D)R-A-3-[(2,4-dinitrophenyl)amino]-L-alanyl-Gly (pH 8.3, 37°C); Escherichia coli [Dekker 2001]

KM:
- kinetics for phage display generated peptide substrates, overview; Escherichia coli K-12 [McCarter 2004]
- 0.000058 mM for plasminogen (pH 5.0); Escherichia coli [Mangel 1994]
- 0.00012 mM for 2-aminobenzoyl-KQRSSKQ-N1-(2,4-dinitrophenyl)ethane-1,2-diamine (pH 4.5, 40°C); Phanerodontia chrysosporium [da Silva 2017]
- 0.00024 mM for 2-aminobenzoyl-KLRSSKQ-N1-(2,4-dinitrophenyl)ethane-1,2-diamine (pH 4.5, 40°C); Phanerodontia chrysosporium [da Silva 2017]
- 0.0003 mM for 2-aminobenzoyl-KMRSSKQ-N1-(2,4-dinitrophenyl)ethane-1,2-diamine (pH 4.5, 40°C); Phanerodontia chrysosporium [da Silva 2017]
- 0.0003 mM for o-aminobenzoyl-Ala-Arg-Arg-Ala-3-nitrotyrosine-NH2 (pH 6.5, 37°C, wild-type, purified from outer membrane); Escherichia coli [Kramer 2000]
- 0.0004 mM for o-aminobenzoyl-Ala-Arg-Arg-Ala-3-nitrotyrosine-NH2 (pH 6.5, 37°C, wild-type, recombinant expressed); Escherichia coli [Kramer 2000]
- 0.00043 mM for 2-aminobenzoyl-KNRSSKQ-N1-(2,4-dinitrophenyl)ethane-1,2-diamine (pH 4.5, 40°C); Phanerodontia chrysosporium [da Silva 2017]
- 0.00064 mM for 2-aminobenzoyl-KLKSSKQ-N1-(2,4-dinitrophenyl)ethane-1,2-diamine (pH 4.5, 40°C); Phanerodontia chrysosporium [da Silva 2017]
- 0.0011 mM for o-aminobenzoyl-Ala-Arg-Arg-Ala-3-nitrotyrosine-NH2 (pH 6.5, 37°C, variant G216K/K217G); Escherichia coli [Kramer 2000]
- 0.0013 mM for 2-aminobenzoyl-RRA-3-[(2,4-dinitrophenyl)amino]-L-alanyl-Gly (pH 8.3, 37°C); Escherichia coli [Dekker 2001]
- 0.0031 mM for 2-aminobenzoyl-ARRA-3-[(2,4-dinitrophenyl)amino]-L-alanyl-Gly (pH 8.3, 37°C); Escherichia coli [Dekker 2001]
- 0.0036 mM for 2-aminobenzoyl-IRRA-3-[(2,4-dinitrophenyl)amino]-L-alanyl-Gly (pH 8.3, 37°C); Escherichia coli [Dekker 2001]
- 0.0036 mM for plasminogen (pH 7.4); Escherichia coli [Mangel 1994]
- 0.0065 mM for RRLELYKRHHG (pH 7.0, 25°C); Escherichia coli [Dekker 2001]
- 0.0067 mM for RRELRLYRRHHG (pH 8.3, 37°C); Escherichia coli [Dekker 2001]
- 0.0073 mM for WCARVGKGRGR-NH2 (22°C, recombinant mutant D208G); Escherichia coli [Varadarajan 2005]
- 0.008 mM for WLARRRGAG (different cleavage sites used by OmpP or OmpT proteases); Escherichia coli [Hwang 2007]
- 0.0083 mM for 2-aminobenzoyl-AKRA-3-[(2,4-dinitrophenyl)amino]-L-alanyl-Gly (pH 8.3, 37°C); Escherichia coli [Dekker 2001]
- 0.009 mM for WCARVGKGRGR-NH2 (22°C, recombinant mutant S223R); Escherichia coli [Varadarajan 2005]
- 0.009 mM for WCARVGKGRGR-NH2 (22°C, recombinant mutant variant 1.2.19); Escherichia coli [Varadarajan 2005]
- 0.0094 mM for Ac-GLLGDFFRRVKEKIGC (pH and temperature not specified in the publication); Escherichia coli [Wood 2017]
- 0.0104 mM for 2-aminobenzoyl-ARKA-3-[(2,4-dinitrophenyl)amino]-L-alanyl-Gly (pH 8.3, 37°C); Escherichia coli [Dekker 2001]
- 0.012 mM for WLRARRGAG; Escherichia coli [Hwang 2007]
- 0.015 mM for WCARVGKGRGR-NH2 (22°C, recombinant mutant variant 1.3.19); Escherichia coli [Varadarajan 2005]
- 0.016 mM for WCARVGKGRGR-NH2 (22°C, recombinant wild-type enzyme); Escherichia coli [Varadarajan 2005]
- 0.0184 mM for Ac-GLLGDFFRKSKEKIGC (pH and temperature not specified in the publication); Escherichia coli [Wood 2017]
- 0.0225 mM for Ac-GLLGDFARRAKEKIGC (pH and temperature not specified in the publication); Escherichia coli [Wood 2017]
- 0.023 mM for WEEGGRRIGRGGK (used as a control substrate for determination of the activity of OmpT protease); Escherichia coli [Hwang 2007]
- 0.03 mM for ELRLYKRHHG (pH 7.0, 25°C); Escherichia coli [Okuno 2002b]
- 0.03 mM for ELRLYKRHHG (pH 8.3, 37°C); Escherichia coli [Okuno 2002a]
- 0.032 mM for WLRARRGAG; Escherichia coli [Hwang 2007]
- 0.052 mM for 2-aminobenzoyl-AKKA-3-[(2,4-dinitrophenyl)amino]-L-alanyl-Gly (pH 8.3, 37°C); Escherichia coli [Dekker 2001]
- 0.055 mM for WEEGGRRIGRGGK (used as a control substrate for determination of the activity of OmpT protease); Escherichia coli [Hwang 2007]
- 0.055 mM for WEEGGRRIGRGGK-NH2 (22°C, recombinant wild-type enzyme); Escherichia coli [Varadarajan 2005]
- 0.057 mM for WLSARRGAG; Escherichia coli [Hwang 2007]
- 0.059 mM for WLAARRGAG; Escherichia coli [Hwang 2007]
- 0.11 mM for WLAARRGAG; Escherichia coli [Hwang 2007]
- 0.11 mM for WLAARRGRG; Escherichia coli [Hwang 2007]
- 0.11 mM for WLSARRGAG; Escherichia coli [Hwang 2007]
- 0.15 mM for WLATRRGAG; Escherichia coli [Hwang 2007]
- 0.16 mM for ELRLYRNHHG (pH 8.3, 37°C); Escherichia coli [Okuno 2002a]
- 0.16 mM for WEEGGRRIGRGGK-NH2 (22°C, recombinant mutant variant 1.3.19); Escherichia coli [Varadarajan 2005]
- 0.16 mM for WLAASRGAG; Escherichia coli [Hwang 2007]
- 0.19 mM for WLARRRGAG (different cleavage sites used by OmpP or OmpT proteases); Escherichia coli [Hwang 2007]
- 0.216 mM for WLAAKKGAG; Escherichia coli [Hwang 2007]
- 0.24 mM for WEEGGRRIGRGGK-NH2 (22°C, recombinant mutant D208G); Escherichia coli [Varadarajan 2005]
- 0.24 mM for WLSERRGAG; Escherichia coli [Hwang 2007]
- 0.26 mM for WEEGGRRIGRGGK-NH2 (22°C, recombinant mutant variant 1.2.19); Escherichia coli [Varadarajan 2005]
- 0.35 mM for WLAARRGRG; Escherichia coli [Hwang 2007]
- 0.41 mM for WLAASRGAG; Escherichia coli [Hwang 2007]
- 0.478 mM for WLAAKKGAG; Escherichia coli [Hwang 2007]
- 0.53 mM for IAA-Arg-Arg-p-nitroanilide (pH 6.5, 37°C, wild-type, purified from outer membrane); Escherichia coli [Kramer 2000]
- 0.56 mM for ELELYKRHHG (pH 7.0, 25°C); Escherichia coli [Okuno 2002b]
- 0.58 mM for IAA-Arg-Arg-p-nitroanilide (pH 6.5, 37°C, wild-type, recombinant expressed); Escherichia coli [Kramer 2000]
- 0.72 mM for WLATRRGAG; Escherichia coli [Hwang 2007]
- 0.74 mM for WLSERRGAG; Escherichia coli [Hwang 2007]
- 0.79 mM for IAA-Arg-Arg-p-nitroanilide (pH 6.5, 37°C, variant G216K/K217G); Escherichia coli [Kramer 2000]

References:
[Sugimura 1988] Sugimura, K.; Nishihara, T. Purification, characterization, and primary structure of Escherichia coli protease VII with specificity for paired basic residues: identity of protease VII and OmpT (1988), J. Bacteriol., 170, 5625-5632.
[Hanke 1992] Hanke, C.; Hess, J.; Schumacher, G.; Goebel, W. Processing by OmpT of fusion proteins carrying the HlyA transport signal during secretion by the Escherichia coli hemolysin transport system (1992), Mol. Gen. Genet., 233, 42-48.
[Grodberg 1988] Grodberg, J.; Lundrigan, M.D.; Toledo, D.L.; Mangel, W.F.; Dunn, J.J. Complete nucleotide sequence and deduced amino acid sequence of the ompT gene of Escherichia coli K-12 (1988), Nucleic Acids Res., 16, 1209.
[Mangel 1994] Mangel, W.F.; Toledo, D.L.; Brown, M.T.; Worzalla, K.; Lee, M.; Dunn, J.J. Omptin: an Escherichia coli outer membrane proteinase that activates plasminogen (1994), Methods Enzymol., 244, 384-399.
[White 1995] White, C.B.; Chen, Q.; Kenyon, G.L.; Babbitt, P.C. A novel activity of OmpT. Proteolysis under extreme denaturing conditions (1995), J. Biol. Chem., 270, 12990-12994.
[Zhao 1993] Zhao, G.P.; Somerville, R.L. An amino acid switch (Gly281-->Arg) within the hinge region of the tryptophan synthase beta subunit creates a novel cleavage site for the OmpT protease and selectively diminishes affinity toward a specific monoclonal antibody (1993), J. Biol. Chem., 268, 14912-14920.
[Dekker 2001] Dekker, N.; Cox, R.C.; Kramer, R.A.; Egmond, M.R. Substrate specificity of the integral membrane protease ompT determined by spatially addressed peptide libraries (2001), Biochemistry, 40, 1694-1701.
[Goldberg 1997] Goldberg, M.D.; Canvin, J.R.; Freestone, P.; Andersen, C.; Laoudj, D.; Williams, P.H.; Holland, I.B.; Norris, V. Artifactual cleavage of E. coli H-NS by OmpT (1997), Biochimie, 79, 315-322.
[Okuno 2002a] Okuno, K.; Yabuta, M.; Kawanishi, K.; Ohsuye, K.; Ooi, T.; Kinoshita, S. Substrate specificity at the P1' site of Escherichia coli OmpT under denaturing conditions (2002), Biosci. Biotechnol. Biochem., 66, 127-134.
[Okuno 2002b] Okuno, K.; Yabuta, M.; Ohsuye, K.; Ooi, T.; Kinoshita, S. An analysis of target preferences of Escherichia coli outer-membrane endoprotease OmpT for use in therapeutic peptide production: efficient cleavage of substrates with basic amino acids at the P4 and P6 positions (2002), Biotechnol. Appl. Biochem., 36, 77-84.
[Vandeputte-Rutten 2001] Vandeputte-Rutten, L.; Kramer, R.A.; Kroon, J.; Dekker, N.; Egmond, M.R.; Gros, P. Crystal structure of the outer membrane protease OmpT from Escherichia coli suggests a novel catalytic site (2001), EMBO J., 20, 5033-5039.
[Kramer 2000] Kramer, R.A.; Zandwijken, D.; Egmond, M.R.; Dekker, N. In vitro folding, purification and characterization of Escherichia coli outer membrane protease OmpT (2000), Eur. J. Biochem., 267, 885-893.
[Kramer 2001] Kramer, R.A.; Vandeputte-Rutten, L.; de Roon, G.J.; Gros, P.; Dekker, N.; Egmond, M.R. Identification of essential acidic residues of outer membrane protease OmpT supports a novel active site (2001), FEBS Lett., 505, 426-430.
[Okuno 2004] Okuno, K.; Yabuta, M.; Ooi, T.; Kinoshita, S. Utilization of Escherichia coli outer-membrane endoprotease OmpT variants as processing enzymes for production of peptides from designer fusion proteins (2004), Appl. Environ. Microbiol., 70, 76-86.
[Baaden 2004] Baaden, M.; Sansom, M.S. OmpT: molecular dynamics simulations of an outer membrane enzyme (2004), Biophys. J., 87, 2942-2953.
[Brandenburg 2005] Brandenburg, K.; Garidel, P.; Schromm, A.B.; Andra, J.; Kramer, A.; Egmond, M.; Wiese, A. Investigation into the interaction of the bacterial protease OmpT with outer membrane lipids and biological activity of OmpT:lipopolysaccharide complexes (2005), Eur. Biophys. J., 34, 28-41.
[Kukkonen 2004] Kukkonen, M.; Korhonen, T.K. The omptin family of enterobacterial surface proteases/adhesins: from housekeeping in Escherichia coli to systemic spread of Yersinia pestis (2004), Int. J. Med. Microbiol., 294, 7-14.
[McCarter 2004] McCarter, J.D.; Stephens, D.; Shoemaker, K.; Rosenberg, S.; Kirsch, J.F.; Georgiou, G. Substrate specificity of the Escherichia coli outer membrane protease OmpT (2004), J. Bacteriol., 186, 5919-5925.
[Varadarajan 2005] Varadarajan, N.; Gam, J.; Olsen, M.J.; Georgiou, G.; Iverson, B.L. Engineering of protease variants exhibiting high catalytic activity and exquisite substrate selectivity (2005), Proc. Natl. Acad. Sci. USA, 102, 6855-6860.
[Neri 2008] Neri, M.; Baaden, M.; Carnevale, V.; Anselmi, C.; Maritan, A.; Carloni, P. Microseconds dynamics simulations of the outer-membrane protease T (2008), Biophys. J., 94, 71-78.
[Hwang 2007] Hwang, B.Y.; Varadarajan, N.; Li, H.; Rodriguez, S.; Iverson, B.L.; Georgiou, G. Substrate specificity of the Escherichia coli outer membrane protease OmpP (2007), J. Bacteriol., 189, 522-530.
[Yun 2009] Yun, T.; Cott, J.; Tapping, R.; Slauch, J.; Morrissey, J. Proteolytic inactivation of tissue factor pathway inhibitor by bacterial omptins (2009), Blood, 113, 1139-1148.
[Zanfardino 2010] Zanfardino, A.; Pizzo, E.; Di Maro, A.; Varcamonti, M.; DAlessio, G. The bactericidal action on Escherichia coli of ZF-RNase-3 is triggered by the suicidal action of the bacterium OmpT protease (2010), FEBS J., 277, 1921-1928.
[Salunkhe 2010] Salunkhe, S.S.; Raiker, V.A.; Rewanwar, S.; Kotwal, P.; Kumar, A.; Padmanabhan, S. Enhanced fluorescent properties of an OmpT site deleted mutant of green fluorescent protein (2010), Microb. Cell Fact., 9, 26.
[Le Sage 2009] Le Sage, V.; Zhu, L.; Lepage, C.; Portt, A.; Viau, C.; Daigle, F.; Gruenheid, S.; Le Moual, H. An outer membrane protease of the omptin family prevents activation of the Citrobacter rodentium PhoPQ two-component system by antimicrobial peptides (2009), Mol. Microbiol., 74, 98-111.
[Haiko 2011] Haiko, J.; Laakkonen, L.; Westerlund-Wikstroem, B.; Korhonen, T.K. Molecular adaptation of a plant-bacterium outer membrane protease towards plague virulence factor Pla (2011), BMC Evol. Biol., 11, 43.
[Thomassin 2012] Thomassin, J.L.; Brannon, J.R.; Gibbs, B.F.; Gruenheid, S.; Le Moual, H. OmpT outer membrane proteases of enterohemorrhagic and enteropathogenic Escherichia coli contribute differently to the degradation of Human LL-37 (2012), Infect. Immun., 80, 483-492.
[Tagai 2011] Tagai, C.; Morita, S.; Shiraishi, T.; Miyaji, K.; Iwamuro, S. Antimicrobial properties of arginine- and lysine-rich histones and involvement of bacterial outer membrane protease T in their differential mode of actions (2011), Peptides, 32, 2003-2009.
[Jaervinen 2013] Jaervinen, H.M.; Laakkonen, L.; Haiko, J.; Johansson, T.; Juuti, K.; Suomalainen, M.; Buchrieser, C.; Kalkkinen, N.; Korhonen, T.K. Human single-chain urokinase is activated by the omptins PgtE of Salmonella enterica and Pla of Yersinia pestis despite mutations of active site residues (2013), Mol. Microbiol., 89, 507-517.
[da Silva 2017] da Silva, R.R.; de Oliveira, L.C.; Juliano, M.A.; Juliano, L.; de Oliveira, A.H.; Rosa, J.C.; Cabral, H. Biochemical and milk-clotting properties and mapping of catalytic subsites of an extracellular aspartic peptidase from basidiomycete fungus Phanerochaete chrysosporium (2017), Food Chem., 225, 45-54 .
[Wood 2017] Wood, S.E.; Sinsinbar, G.; Gudlur, S.; Nallani, M.; Huang, C.F.; Liedberg, B.; Mrksich, M. A bottom-up proteomic approach to identify substrate specificity of outer-membrane protease OmpT (2017), Angew. Chem. Int. Ed. Engl., 56, 16531-16535 .
[Brannon 2015a] Brannon, J.R.; Burk, D.L.; Leclerc, J.M.; Thomassin, J.L.; Portt, A.; Berghuis, A.M.; Gruenheid, S.; Le Moual, H. Inhibition of outer membrane proteases of the omptin family by aprotinin (2015), Infect. Immun., 83, 2300-2311 .
[Samykannu 2018] Samykannu, G.; Vijayababu, P.; Natarajan, J. Substrate specificities in Salmonella typhi outer membrane protease (PgtE) from omptin family - an in silico proteomic approach (2018), Inform. Med. Unlocked, 12, 6-13 .
[Brannon 2015b] Brannon, J.R.; Thomassin, J.L.; Gruenheid, S.; Le Moual, H. Antimicrobial peptide conformation as a structural determinant of omptin protease specificity (2015), J. Bacteriol., 197, 3583-3591 .
[Korhonen 2015] Korhonen, T.K. Fibrinolytic and procoagulant activities of Yersinia pestis and Salmonella enterica (2015), J. Thromb. Haemost., 13 Suppl 1, S115-S120 .